Oxidative ATP Synthesis in Skeletal Muscle is Controlled by Substrate Feedback (CellML model, repository ModelEngineering/ExplorerSB)

Publication: PMID 16837647

This CellML version of the model runs in OpenCell and COR to reproduce the original matlab code, which it has been based off. The units are consistent throughout.
Abstract: Data from 31P-nuclear magnetic resonance spectroscopy of human forearm flexor muscle were analyzed based on a previously developed model of mitochondrial oxidative phosphorylation [PLoS Comp. Bio. (2005) 1:e36] to test the hypothesis that substrate level (concentrations of ADP and inorganic phosphate) represents the primary signal governing the rate of mitochondrial ATP synthesis and maintaining the cellular ATP hydrolysis potential in skeletal muscle. Model-based predictions of cytoplasmic concentra-tions of phosphate metabolites (ATP, ADP, and inorganic phosphate) matched data obtained from 20 healthy volunteers and indicated that as work rate is varied from rest to maximal exercise commensurate increases in the rate of mitochondrial ATP synthesis are effected by changes in concentrations of avail-able ADP and inorganic phosphate. Additional data from patients with a defect of complex I of the res-piratory chain and a patient with a deficiency in the mitochondrial adenine nucleoside translocase were also predicted the by the model by making the appropriate adjustments to the activities of the affected proteins associates with the defects, providing both further validation of the biophysical model of the control of oxidative phosphorylation and insight into the impact of these diseases on the ability of the cell to maintain its energetic state.
The complete original paper reference is cited below:
Oxidative ATP Synthesis in Skeletal Muscle is Controlled by Substrate Feedback, Fan Wu, Jeroen A.L. Jeneson, Daniel A. Beard, 2006, American Journal of Physiology - Cell Physiology, 292, C115-24 PubMed ID: 16837647

Component Environment
  values: O2_x = 3.48e-05 molar, X_AtC = 0 mole per second per l cell
Component fixed_parameters
  values: RT = 2.5775 kilojoule per mole, F = 0.096484 kilojoule per mole per millivolt, dG_C1o = -69.37 kilojoule per mole, dG_C3o = -32.53 kilojoule per mole, dG_C4o = -122.94 kilojoule per mole, dG_F1o = 36.03 kilojoule per mole, K_DT = 2.4e-05 molar, K_DD = 0.000347 molar, K_AK = 0.4331, K_CK = 1.66e+09 per molar, V_cyto = 0.894 cyto per cell, V_mito = 0.056 mito per cell, n_A = 3, C_tot = 0.0027 molar, CR_tot = 0.0427 molar, Q_tot = 0.00135 molar, NAD_tot = 0.00297 molar, pH_C = 7, K_c = 0.15 molar
  H_c = 1 * 10^(-pH_C)
  k_dHPI = 1 * 10^(-6.75)
  k_dHatp = 1 * 10^(-6.48)
  k_dHadp = 1 * 10^(-6.29)
  W_m = 0.664 * 1.09
  W_x = 0.9 * W_m
  W_i = 0.1 * W_m
  W_c = 0.807 * 1.044
  H_i = H_c
  K_i = K_c
  Rm_cyto = V_mito / V_cyto
  Rm_cell = V_mito
  Rc_cell = V_cyto
  dG_H = F * deltaPsi + RT * ln(H_i / H_x)
  dG_C1op = dG_C1o - 1 * RT * ln(H_x / 1e-07)
  dG_C3op = dG_C3o + 2 * RT * ln(H_x / 1e-07)
  dG_C4op = dG_C4o - 2 * RT * ln(H_x / 1e-07)
Component adjustable_parameters
  values: k_PI1 = 0.0001553 molar, k_PI2 = 0.0008222 molar, k_PI3 = 0.0003601 molar, k_PI4 = 0.005651 molar, k_PIH = 0.0002542 molar, r = 4.559, X_DH = 0.0866 mole per second per l mito per molar, X_C1 = 4405 mole per second per l mito per molar per molar, X_C3 = 4.887 mole per second per l mito per molar per half molar, X_C4 = 6.766e-05 mole per second per l mito per molar, X_F1 = 1000 mole per second per l mito per molar per molar, X_ANT = 0.008123 mole per second per l mito, X_PI1 = 385000 mole per second per l mito per molar, X_KH = 5.651e+07 mole per second per l mito per molar per molar, X_Hle = 200 mole per second per l mito per molar per millivolt, X_K = 0 mole per second per l mito per molar per millivolt, k_mADP = 3.5e-06 molar, X_AK = 1e+07 mole per second per l mito per molar per molar, X_CK = 1e+07 mole per second per l mito per molar per molar, X_MgA = 1e+07 mole per second per l mito per molar per molar, k_O2 = 0.00012 molar, x_buff = 100 per molar, C_IM = 6.75e-06 mole per l mito per millivolt, X_A = 85 micron per second, X_PI2 = 327 micron per second, gamma = 5.99 per micron
Component dNAD_x_dt
  NAD_x = NAD_tot - NADH_x
Component dQH2_x_dt
  QH2_x = Q_tot - Q_x
Component dCred_x_dt
  Cred_x = C_tot - Cox_x
Component dATP_fx_dt
  ATP_fx = ATP_x - ATP_mx
Component dADP_fx_dt
  ADP_fx = ADP_x - ADP_mx
Component dH_x_dt
  values: pH_x = 7
  H_x = 1 * 10^(-pH_x)
  d(pH_x)/dtime = (-1) / 2.303 * x_buff * (J_DH - 5 * J_C1 - 2 * J_C3 - 4 * J_C4 + (n_A - 1) * J_F1 + 2 * J_PI1 - J_KH + J_Hle) / W_x
Component dK_x_dt
  values: K_x = 0.14661 molar
  d(K_x)/dtime = (J_KH + J_K) / W_x
Component dMg_x_dt
  values: Mg_x = 0.0010229 molar
  d(Mg_x)/dtime = (-J_MgADP_x - J_MgATP_x) / W_x
Component dNADH_x_dt
  values: NADH_x = 0.0015723 molar
  d(NADH_x)/dtime = (J_DH - J_C1) / W_x
Component dQ_x_dt
  values: Q_x = 0.000675 molar
  d(Q_x)/dtime = (-(J_C1 - J_C3)) / W_x
Component dCox_x_dt
  values: Cox_x = 0.00135 molar
  d(Cox_x)/dtime = (-(2 * J_C3 - 2 * J_C4)) / W_x
Component dATP_x_dt
  values: ATP_x = 0.0026657 molar
  d(ATP_x)/dtime = (J_F1 - J_ANT) / W_x
Component dADP_x_dt
  values: ADP_x = 0.0073343 molar
  d(ADP_x)/dtime = (-J_F1 + J_ANT) / W_x
Component dATP_mx_dt
  values: ATP_mx = 0.0026046 molar
  d(ATP_mx)/dtime = J_MgATP_x / W_x
Component dADP_mx_dt
  values: ADP_mx = 0.0054765 molar
  d(ADP_mx)/dtime = J_MgADP_x / W_x
Component dPI_x_dt
  values: PI_x = 0.000172 molar
  d(PI_x)/dtime = (-J_F1 + J_PI1) / W_x
Component dATP_fi_dt
  ATP_fi = ATP_i - ATP_mi
Component dADP_fi_dt
  ADP_fi = ADP_i - ADP_mi
Component dATP_i_dt
  values: ATP_i = 0.0065339 molar
  d(ATP_i)/dtime = (J_ATP + J_ANT + J_AKi) / W_i
Component dADP_i_dt
  values: ADP_i = 6.5773e-05 molar
  d(ADP_i)/dtime = (J_ADP - J_ANT - 2 * J_AKi) / W_i
Component dAMP_i_dt
  values: AMP_i = 2.8837e-07 molar
  d(AMP_i)/dtime = (J_AMP + J_AKi) / W_i
Component dATP_mi_dt
  values: ATP_mi = 0.0063812 molar
  d(ATP_mi)/dtime = J_MgATP_i / W_i
Component dADP_mi_dt
  values: ADP_mi = 4.8866e-05 molar
  d(ADP_mi)/dtime = J_MgADP_i / W_i
Component dPI_i_dt
  values: PI_i = 0.000172 molar
  d(PI_i)/dtime = (-J_PI1 + J_PI2) / W_i
Component dMg_i_dt
  values: Mg_i = 0.0010029 molar
  d(Mg_i)/dtime = (-J_MgADP_i - J_MgATP_i) / W_i
Component dATP_c_dt
  values: ATP_c = 0.0081312 molar
  d(ATP_c)/dtime = ((-Rm_cyto) * J_ATP + J_AKc - J_AtC / Rc_cell + J_CKc) / W_c
Component dADP_c_dt
  values: ADP_c = 6.85e-05 molar
  d(ADP_c)/dtime = ((-Rm_cyto) * J_ADP - 2 * J_AKc + J_AtC / Rc_cell - J_CKc) / W_c
Component dAMP_c_dt
  values: AMP_c = 3.0911e-07 molar
  d(AMP_c)/dtime = ((-Rm_cyto) * J_AMP + J_AKc) / W_c
Component dATP_mc_dt
  values: ATP_mc = 0.0079786 molar
  d(ATP_mc)/dtime = J_MgATP_c / W_c
Component dADP_mc_dt
  values: ADP_mc = 5.1958e-05 molar
  d(ADP_mc)/dtime = J_MgADP_c / W_c
Component dPI_c_dt
  values: PI_c = 0.0087702 molar
  d(PI_c)/dtime = ((-J_PI2) * Rm_cyto + J_AtC / Rc_cell) / W_c
Component dMg_c_dt
  values: Mg_c = 0.001003 molar
  d(Mg_c)/dtime = (-J_MgATP_c - J_MgADP_c) / W_c
Component dPCr_c_dt
  values: PCr_c = 0.023589 molar
  d(PCr_c)/dtime = (-J_CKc) / W_c
Component dATP_fc_dt
  ATP_fc = ATP_c - ATP_mc
Component dADP_fc_dt
  ADP_fc = ADP_c - ADP_mc
Component dCr_c_dt
  Cr_c = CR_tot - PCr_c
Component ddeltaPsi_dt
  values: deltaPsi = 166.67 millivolt
  d(deltaPsi)/dtime = (4 * J_C1 + 2 * J_C3 + 4 * J_C4 - n_A * J_F1 - J_ANT - J_Hle - J_K) / C_IM
Component J_DH
  J_DH = X_DH * (r * NAD_x - NADH_x) * (1 + PI_x / k_PI1) / (1 + PI_x / k_PI2)
Component J_C1
  J_C1 = X_C1 * (exp((-(dG_C1op + 4 * dG_H)) / RT) * NADH_x * Q_x - NAD_x * QH2_x)
Component J_C3
  J_C3 = X_C3 * (1 + PI_x / k_PI3) / (1 + PI_x / k_PI4) * (exp((-(dG_C3op + 4 * dG_H - 2 * F * deltaPsi)) / (2 * RT)) * Cox_x * sqrt(QH2_x) - Cred_x * sqrt(Q_x))
Component J_C4
  J_C4 = {0 if O2_x < 1e-12; otherwise X_C4 * O2_x / (O2_x + k_O2) * Cred_x / C_tot * (exp((-(dG_C4op + 2 * dG_H)) / (2 * RT)) * Cred_x * (O2_x / 1)^0.25 - Cox_x * exp(F * deltaPsi / RT))}
Component J_F1
  J_F1 = X_F1 * (exp((-(dG_F1o - n_A * dG_H)) / RT) * K_DD / K_DT * ADP_mx * PI_x - ATP_mx * 1)
Component J_ANT
  values: mincon = 1e-09 molar
  Psi_x = (-0.65) * deltaPsi
  Psi_i = 0.35 * deltaPsi
  J_ANT = {X_ANT * (ADP_fi / (ADP_fi + ATP_fi * exp((-F) * Psi_i / RT)) - ADP_fx / (ADP_fx + ATP_fx * exp((-F) * Psi_x / RT))) * ADP_fi / (ADP_fi + k_mADP) if ADP_fi > mincon or ATP_fi > mincon; otherwise 0}
Component J_PI1
  H2PIi = PI_i * H_i / (H_i + k_dHPI)
  H2PIx = PI_x * H_x / (H_x + k_dHPI)
  J_PI1 = X_PI1 * (H_i * H2PIi - H_x * H2PIx) / (H2PIi + k_PIH)
Component J_Hle
  values: mincond = 1e-06 millivolt
  J_Hle = {X_Hle * deltaPsi * (H_i * exp(F * deltaPsi / RT) - H_x) / (exp(F * deltaPsi / RT) - 1) if abs(deltaPsi) > mincond; otherwise X_Hle * RT * (H_i - H_x) / F}
Component J_KH
  J_KH = X_KH * (K_i * H_x - K_x * H_i)
Component J_K
  values: mincond = 1e-06 millivolt
  J_K = {X_K * deltaPsi * (K_i * exp(F * deltaPsi / RT) - K_x) / (exp(F * deltaPsi / RT) - 1) if abs(deltaPsi) > mincond; otherwise X_K * RT * (K_i - K_x) / F}
Component J_AMP
  J_AMP = gamma * X_A * (AMP_c - AMP_i)
Component J_ADP
  J_ADP = gamma * X_A * (ADP_c - ADP_i)
Component J_ATP
  J_ATP = gamma * X_A * (ATP_c - ATP_i)
Component J_PI2
  J_PI2 = gamma * X_PI2 * (PI_c - PI_i)
Component J_MgATP_x
  J_MgATP_x = X_MgA * (ATP_fx * Mg_x - K_DT * ATP_mx)
Component J_MgADP_x
  J_MgADP_x = X_MgA * (ADP_fx * Mg_x - K_DD * ADP_mx)
Component J_MgATP_i
  J_MgATP_i = X_MgA * (ATP_fi * Mg_i - K_DT * ATP_mi)
Component J_MgADP_i
  J_MgADP_i = X_MgA * (ADP_fi * Mg_i - K_DD * ADP_mi)
Component J_MgATP_c
  J_MgATP_c = X_MgA * 1 * (ATP_fc * Mg_c - K_DT * ATP_mc)
Component J_MgADP_c
  J_MgADP_c = X_MgA * 1 * (ADP_fc * Mg_c - K_DD * ADP_mc)
Component J_AKi
  J_AKi = X_AK * (K_AK * ADP_i * ADP_i - AMP_i * ATP_i)
Component J_AKc
  J_AKc = X_AK * 1 * (K_AK * ADP_c * ADP_c - AMP_c * ATP_c)
Component J_AtC
  J_AtC = X_AtC
Component J_CKc
  J_CKc = X_CK * 1 * (K_CK * ADP_c * PCr_c * H_c - ATP_c * Cr_c)